PELI1 (Homo sapiens): relations recorded in PhosphoSitePlus

PELI1 has its phosphorylation controlled by DAPK1 [PMID 33052227]; EGFR [PMID 36841821]; IKBKE [PMID 19264966, 21204785, 23312004, 24719451, 27251275]; IRAK1 [PMID 19264966, 21204785, 23312004, 24719451, 27251275]; IRAK4 [PMID 19264966, 21204785, 23312004, 24719451, 27251275]; TBK1 [PMID 19264966, 21204785, 23312004, 24719451, 27251275].
PELI1 has its state changed by IRAK1 [PMID 12860405, 19264966, 21204785, 23312004, 24719451, 27251275]; IRAK4 [PMID 12860405, 19264966, 21204785, 23312004, 24719451, 27251275].